Possible Homo sapiens genes, matched automatically to the figure's text: FASN, IDH2, GLS

Caption: Targeting metabolic reprogramming in cancer. In a fast proliferating cancer cell, energy is most often produced simultaneously by both glycolysis and oxidative phosphorylation. High glucose uptake sustains increased glycolytic rates required for macromolecule biosynthesis (proteins, lipids and nucleotides), furthermore fueled by TCA cycle intermediates that can be replenished by the use of glutamine as carbon and nitrogen source. In certain cancers, the atypical accumulation of oncometabolites, such as D-2HG, may promote epigenetic remodeling. The main cellular pathway regulating metabolic reprograming is mTORC1, whose activity regulates several transcription factors to promote glycolysis and macromolecule biosynthesis. These reactions have been recognized as valid targets for cancer treatment and some of the current metabolic anti-cancer strategies are indicated in red.
Paper: The Neglected Liaison: Targeting Cancer Cell Metabolic Reprogramming Modifies the Composition of Non-Malignant Populations of the Tumor Microenvironment. Maria Iorio, et al. Cancers (Basel). 2021 Nov;13(21):5447. PMC8582418, F3
Pathway figure: Neglected Liaison: Targeting Cancer Cell Metabolic Reprogramming Modifies the Composition of Non-Malignant Populations of the Tumor Microenvironment
